thieno(2,3-c)isoquinolin-5-one
Mus musculus, Comparative Toxicogenomics Database, MeSH C475227

Thieno(2,3-c)isoquinolin-5-one results in decreased expression of mRNA:
- Acat1, Icam1, Tnf (PMID 19124646)
- Ccl2 (PMID 17438151)

Thieno(2,3-c)isoquinolin-5-one results in decreased activity of protein:
- Parp1 (PMID 17438151)

Interactions in context:
- thieno(2,3-c)isoquinolin-5-one inhibits the reaction [Ovalbumin results in increased expression of IL13 protein] (PMID 18261157)
- thieno(2,3-c)isoquinolin-5-one inhibits the reaction [Ovalbumin results in increased expression of IL4 protein] (PMID 18261157)
- thieno(2,3-c)isoquinolin-5-one inhibits the reaction [Ovalbumin results in increased expression of IL5 protein] (PMID 18261157)

Effects on cell and tissue processes:
- [thieno(2,3-c)isoquinolin-5-one results in decreased long-term memory] which affects behavioral fear response, in Hippocampus (PMID 26471780)
- thieno(2,3-c)isoquinolin-5-one results in increased cell death, in Fetus, Oligodendroglia, Cells, Cultured (PMID 28600955)
- thieno(2,3-c)isoquinolin-5-one results in decreased long-term memory, in Hippocampus (PMID 26471780)
- thieno(2,3-c)isoquinolin-5-one affects maintenance of cell number, in Fetus, Oligodendroglia, Cells, Cultured (PMID 28600955)
- [thieno(2,3-c)isoquinolin-5-one analog results in increased negative regulation of T cell receptor signaling pathway] which results in increased negative regulation of T cell proliferation, in Mesentery, Lymph Nodes, CD4-Positive T-Lymphocytes (PMID 20634404)
- thieno(2,3-c)isoquinolin-5-one analog results in increased negative regulation of T cell receptor signaling pathway, in Mesentery, Lymph Nodes, CD4-Positive T-Lymphocytes (PMID 20634404)
